A human gene variant entry

Variations:
- mutations; OmimVar: 606938

This variant is UROS deficiency.
KEGG variant 7390v1, Homo sapiens
Type: 
Gene: UROS  uroporphyrinogen III synthase

References:
- Warner CA et al. Congenital erythropoietic porphyria: identification and expression of exonic mutations in the uroporphyrinogen III synthase gene. J Clin Invest 89:693-700 (1992) PMID:1737856
